STING1 promotes NF-kappa-B signaling in response to virus infection (Human).
GO-CAM causal activity model. Organism: Homo sapiens, Influenza A virus (A/Puerto Rico/8/1934(H1N1)).

Activities:
1. protein serine/threonine kinase activity, enabled by IKBKE [PMID 39262777, PMID 40973797]
   input: STING1 [PMID 39262777, PMID 40973797]
   occurs in: cytoplasm [PMID 12692549]
   part of: positive regulation of canonical NF-kappaB signal transduction [PMID 39262777, PMID 40973797]
   directly positively regulates (+) step 2 (STING1 signaling adaptor activity) [PMID 39262777, PMID 40973797]
2. signaling adaptor activity, enabled by STING1 [PMID 40973797, PMID 41747053]
   input: TRAF6 [PMID 40973797, PMID 41747053]
   occurs in: endolysosome membrane [PMID 40973797]
   part of: positive regulation of canonical NF-kappaB signal transduction (part of antiviral innate immune response) [PMID 40973797, PMID 41747053]
   directly positively regulates (+) step 3 (TRAF6 ubiquitin-ubiquitin ligase activity) [PMID 40973797, PMID 41747053]
3. ubiquitin-ubiquitin ligase activity, enabled by TRAF6 [PMID 27746020]
   part of: protein K63-linked ubiquitination (part of protein branched polyubiquitination (part of positive regulation of canonical NF-kappaB signal transduction)) [PMID 27746020]
   provides input for step 4 (HUWE1 ubiquitin protein ligase activity) [PMID 27746020]
4. ubiquitin protein ligase activity, enabled by HUWE1 [PMID 27746020]
   part of: protein K48-linked ubiquitination (part of protein branched polyubiquitination (part of positive regulation of canonical NF-kappaB signal transduction)) [PMID 27746020]
   provides input for step 5 (TAB2 K63-linked polyubiquitin modification-dependent protein binding) [PMID 27746020]
5. K63-linked polyubiquitin modification-dependent protein binding, enabled by TAB2 [PMID 15327770]
   part of: positive regulation of canonical NF-kappaB signal transduction (part of defense response to bacterium) [PMID 15327770]
   directly positively regulates (+) step 6 (MAP3K7 protein serine/threonine kinase activity) [PMID 15327770]
6. protein serine/threonine kinase activity, enabled by MAP3K7 [PMID 11460167]
   input: IKBKB [PMID 11460167]
   part of: positive regulation of canonical NF-kappaB signal transduction (part of defense response to bacterium) [PMID 11460167]
   directly positively regulates (+) step 7 (IKBKB IkappaB kinase activity) [PMID 11460167]
7. IkappaB kinase activity, enabled by IKBKB [PMID 9346484]
   input: NFKBIA [PMID 9346484]
   occurs in: cytoplasm [PMID 9804806]
   part of: positive regulation of canonical NF-kappaB signal transduction [PMID 9346484]
   indirectly negatively regulates (-) step 8 (NFKBIA protein sequestering activity) [PMID 9346484]
8. protein sequestering activity, enabled by NFKBIA [PMID 1493333]
   input: RELA [PMID 1493333]; NFKB1 [PMID 1493333]
   occurs in: cytoplasm [PMID 1493333]
   part of: negative regulation of canonical NF-kappaB signal transduction [PMID 25038658]
   directly negatively regulates (-) step 11 (NFKB1 DNA-binding transcription factor activity) [PMID 1493333]; step 9 (RELA DNA-binding transcription factor activity) [PMID 1493333]
9. DNA-binding transcription factor activity, enabled by RELA [PMID 12048232]
   input: PPP1R15A [PMID 41747053]
   occurs in: chromatin [PMID 8413223]
   part of: canonical NF-kappaB signal transduction [PMID 1406630]
   indirectly positively regulates (+) step 10 (PPP1R15A RNA polymerase inhibitor activity) [PMID 12048232]
10. RNA polymerase inhibitor activity, enabled by PPP1R15A [PMID 41747053]
   input: PB1 [PMID 41747053]
   part of: host-mediated suppression of viral genome replication [PMID 41747053]
11. DNA-binding transcription factor activity, enabled by NFKB1 [PMID 17426251]
   occurs in: chromatin [PMID 8413223]
   part of: canonical NF-kappaB signal transduction [PMID 34721373]

Gene products: HUWE1, IKBKB, IKBKE, MAP3K7, NFKB1, NFKBIA, PB1, PPP1R15A, RELA, STING1, TAB2, TRAF6